Pathway figure: Targeting Tumor-Associated Antigen: A Promising CAR-T Therapeutic Strategy for Glioblastoma Treatment
Paper: Targeting Tumor-Associated Antigen: A Promising CAR-T Therapeutic Strategy for Glioblastoma Treatment. Guidong Zhu, et al. Front Pharmacol. 2021;12:661606. PMC8264285, F2
Automatic matches of the figure's words to Homo sapiens gene names (unchecked): PTEN, GRB2, PPY, EGF, CR2, MTOR, CTNNB1, BAD, GSK3B, FOXO1, BCL2, CASP9, RHO, SP1

Caption: Schematic diagram of the HER2 signaling pathway. HER2 amplification in human GBM is limited by the EGFR gene, indicating that HER2 expression in GBM is closely related to the EGFR. HER2 pathway activation gives rise to cascades of specific signals.
